pes (ZFIN:ZDB-GENE-990415-206)
GO-CAM causal activity model. Organism: Danio rerio.

Annotated activities:
- pes1 acts causally upstream of or within oligodendrocyte differentiation [mutant phenotype: PMID 22384214]
- pes1 acts causally upstream of or within exocrine pancreas development [mutant phenotype: PMID 22872088]
- pes1 acts causally upstream of or within regulation of cell cycle [mutant phenotype: PMID 22384214]